photosynthesis light reactions

Organisms with evidence: Arabidopsis thaliana col, Chlamydomonas reinhardtii Inferred from experiment [deVitry91], Synechococcus elongatus PCC 7942, Synechocystis sp. PCC 6803
Source: MetaCyc

Identifier: PWY-101
Pathway class: Electron Transfer Chains; Photosynthesis
Part of: oxygenic photosynthesis; 1-butanol autotrophic biosynthesis (engineered); photosynthetic 3-hydroxybutanoate biosynthesis (engineered); superpathway of photosynthetic hydrogen production
Expected taxonomic range: Cyanobacteriota; Dictyochophyceae; Glaucocystophyceae; Chlorarachniophyceae; Raphidophyceae; Eustigmatophyceae; Dinophyceae; Chromerida; Bacillariophyta; Cryptophyta; Haptophyceae; Xanthophyceae; Chlorophyta; Euglenozoa; Rhodophyta; Phaeophyceae; Chrysophyceae; Bacteria; Viridiplantae
Key reactions: photosystem II; photosystem I
References: PMID 7022156, 1885590, 15977059, 16466637

Summary:
Photosynthesis is composed of two processes, the light reactions and the dark reactions. The light reactons take place in the two photosystems - photosystem I and photosystem II, where light energy is harvested and is used to power the transfer of electrons from water, via a series of electron donors and acceptors, to the final acceptor NADP+, which is reduced to NADPH. The NADPH generated by the light reactions is used for sugar synthesis in the dark reactions.

The light reactions also generate a proton motive force across the thylakoid membrane, and the proton gradient is used to synthesize ATP.

There are two general chemical reactions involved in the light reactions: water oxidation in photosystem II, and NADP reduction in photosystem I. Both of the photosystems are large multiprotein complexes contained within the thylakoid membranes of all types of plants, algae and cyanobacteria, and both photosystems capture the light by means of large antennae systems, consisting of chlorophylls and carotenoids.

Photosystem II (PSII) utilizes solar energy for splitting water molecules, and transfers the electrons obtained from the water molecule via an electron transfer chain that ends with a plastoquinone.

The excitation of the photosystem II reaction center (RC) via light absorption by chlorophylls in the antenna drives the transfer of a very high potential electron from the cluster of four chlorophylls bound to the D1- and D2-proteins (known as P680) to a pheophytin acceptor, resulting in a P680* radical. The radical transfers the electron to a firmly bound a plastoquinone (PQ) called QA, which transfers it to a second, not firmly bound PQ, called QB. When QB is fully reduced and protonated to a plastoquinol (PQH2) form, it diffuses from the QB-binding site into the lipid matrix of the membrane (for more information see photosystem II).

The path between the two photosystems is not direct. The QB plastoquinone first transfers the electrons to a third complex, the plastoquinol--plastocyanin reductase (better known as the cytochrome b6f complex), where the electrons are transferred to the protein plastocyanin. Finally plastocyanin travels to photosystem I, and delivers the electrons to one of its components, P700, which is located on the inside of the thylakoids (the lumen).

photosystem I (PS I) catalyzes the light driven electron transfer from plastocyanin to a ferredoxin, which is on the stromal side of the membrane. As in photosystem II, photosystem I performs both light capturing and electron transfer. The light capturing is performed by the large antenna system that consists of 90 antenna chlorophylls and 22 carotenoids. The electron transport chain consists of six chlorophylls, two phylloquinones and three [4Fe-4S] iron-sulfur clusters.

The electron transfer chain of PS I starts with P700, a heterodimer of a chlorophyll a and a chlorophyll a' (the C13 epimer of chlorophyll a). As in photosystem II, a high energy electron is removed from P700 after excitation by light, and that electron is transferred through the system. The role of the electron delivered from photosystem II by plastocyanin is to re-reduce P700.

From P700 the electron is transferred stepwise to A (a chlorophyll a molecule), A0 (another chlorophyll a molecule), A1 (a phylloquinone molecule) and then through three 4Fe4S clusters, named FX, FA and FB. From the terminal 4Fe4S cluster, FB, the electron is transferred to the 2Fe2S cluster of a ferredoxin, which leaves photosystem I and transfers the electron to the ferredoxin-NADP oxidoreductase (EC 1.18.1.2), where NADP+ is finally reduced to NADPH. Under conditions of iron limitation, a flavodoxin may replace the ferredoxin [PMID 15977059].

Cyanobacterial PS I can exist in both trimeric and monomeric forms. The trimeric form has been shown to be the prominent oligomeric state at low light intensity. The monomeric unit of PSI from Synechococcus elongatus consists of 12 protein subunits, to which 127 cofactors are non-covalently bound.

Some components of photosystem I and photosystem II in plants are different from those in photosynthetic microbes.

Reaction steps:
1. hν + 2 plastoquinone + 4 H+ [out] + 2 H2O => 2 plastoquinol + 4 H+ + oxygen (EC 1.10.3.9; PSII-RXN)
   enzyme: photosystem II [Synechococcus elongatus], encoded by psbA1 (Synpcc7942_0424) + psbD1 (Synpcc7942_0655) + psbE (Synpcc7942_1177) + psbF (Synpcc7942_1176) + psbB (Synpcc7942_0697) + psbC (Synpcc7942_0656) + psbH (Synpcc7942_0225) + psbM (Synpcc7942_0699) + psbN (Synpcc7942_0224) + psbO (Synpcc7942_0294) + psbT (Synpcc7942_0696) + psbU (Synpcc7942_1882) + psbI (Synpcc7942_1705) + psbJ (Synpcc7942_1174) + psbK (Synpcc7942_0456) + psbL (Synpcc7942_1175) + psbV (Synpcc7942_2010) + psbX (Synpcc7942_2016)
   enzyme: photosystem II [Synechocystis sp. PCC 6803 substr. Kazusa], encoded by psbX (sml0002) + psb28 (sll1398) + psbV (sll0258) + psbU (sll1194) + psbO (sll0427) + psbN (smr0009) + psbM (sml0003) + psbL (smr0007) + psbK (sml0005) + psbJ (smr0008) + psbI (sml0001) + psbH (ssl2598) + psbC (sll0851) + psbB (slr0906) + psbA1 (slr1181) + psbD (sll0849); cofactors: Fe2+, Ca2+
   enzyme: photosystem II [Chlamydomonas reinhardtii], encoded by Lhcb4 (Q93WD2) + PSBO (P12853) + PSBQ (P12852) + psbT (P37256) + psbM (P92277) + psbL (P32974) + psbJ (O19930) + psbH (P22666) + psbA (P07753) + psbD (P06007) + psbE (P48268) + psbB (P37255) + psbC (P10898) + psbK (P18263) + psbW (Q9SPI9) + psbZ (P92276)
   enzyme: photosystem II [Arabidopsis thaliana], encoded by PSBS (At1g44575) + PSBQ1 (At4g21280) + PPD1 (At4g15510) + PPD3 (At1g76450) + PPD4 (At1g77090) + PPD5 (At5g11450) + PPD6 (At3g56650) + psbI (AtCg00080) + psbH (AtCg00710) + psbE (AtCg00580) + psbC (AtCg00280) + psbB (AtCg00680) + PSBO1 (At5g66570) + PSBR (At1g79040) + PSBY (At1g67740) + ALB3 (At2g28800) + PSBW (At2g30570) + psbD (AtCg00270) + psbA (AtCg00020)
2. a plastoquinol + 2 oxidized plastocyanin + 2 H+ [out] => a plastoquinone + 2 reduced plastocyanin + 4 H+ (EC 7.1.1.6; PLASTOQUINOL--PLASTOCYANIN-REDUCTASE-RXN)
   enzyme: plastoquinol-plastocyanin reductase [Chlamydomonas reinhardtii], encoded by petA (P23577) + petB (Q00471) + petD (P23230) + petG (Q08362) + petL (P50369) + PETN (CHLREDRAFT_177155) + petM (Q42496) + petC (P49728)
   enzyme: plastoquinol-plastocyanin reductase [Synechococcus elongatus], encoded by petC (Synpcc7942_1232) + petM (Synpcc7942_2426) + petD (Synpcc7942_2332) + petG (Synpcc7942_1479) + petN (Synpcc7942_0475) + petB (Synpcc7942_2331) + petA (Synpcc7942_1231)
3. hν + a reduced plastocyanin + an oxidized ferredoxin [iron-sulfur] cluster [out] => an oxidized plastocyanin + a reduced ferredoxin [iron-sulfur] cluster [out] (EC 1.97.1.12; RXN-15479)
   enzyme: photosystem I [Synechocystis sp. PCC 6803], encoded by psaK2 (sll0629) + psaM (smr0005) + psaL (slr1655) + psaK1 (ssr0390) + psaJ (sml0008) + psaL (smr0004) + psaF (sll0819) + psaE (ssr2831) + psaD (slr0737) + psaC (ssl0563) + psaA (slr1834) + psaB (slr1835); located in thylakoid membrane
   enzyme: ferredoxin oxidoreductase [Chlamydomonas reinhardtii], encoded by psaC (Q00914); located in chloroplast
   enzyme: photosystem I [Arabidopsis thaliana], encoded by PsaO (At1g08380) + PsaG (At1g55670) + PsaK (At1g30380) + PsaF (At1g31330) + PsaH1 (At3g16140) + PsaL (At4g12800) + psaE2 (At2g20260) + psaC (AtCg01060) + psaD1 (At4g02770) + psaA (AtCg00350) + psaB (AtCg00340); located in plastid
   enzyme: photosystem I [Synechococcus elongatus], encoded by psaL (Synpcc7942_2342) + psaK (Q31R80) + psaJ (Synpcc7942_1249) + psaI (P95823) + psaF (Q31NT9) + psaE (Synpcc7942_1322) + psaD (Q31PI7) + psaC (Synpcc7942_0535) + psaA (Synpcc7942_2049) + psaB (Synpcc7942_2048); located in thylakoid membrane
   enzyme: photosystem I [Chlamydomonas reinhardtii], encoded by PsaO (A8JCL6) + PsaL (A8IL32) + PsaK (P14225) + psaJ (P59777) + PsaI (A8IFG7) + PsaH (P13352) + PsaG (P14224) + PsaF (P12356) + PsaE (P12352) + PsaD (Q39615) + psaC (Q00914) + psaB (P09144) + psaA (P12154); located in chloroplast
   enzyme: photosystem I [Chlamydomonas reinhardtii], encoded by PsaN (Q9AXJ2); located in chloroplast thylakoid membrane
   enzyme: photosystem I, encoded by PsaN (P49107;P49107)
4. NADP+ + H+ + 2 reduced ferredoxin [iron-sulfur] cluster <=> 2 oxidized ferredoxin [iron-sulfur] cluster + NADPH (EC 1.18.1.2; 1.18.1.2-RXN)
   enzyme: ferredoxin—NADP+ reductase [Saccharomyces cerevisiae], encoded by ARH1 (YDR376W)
   enzyme: ferredoxin-NADP oxidoreductase [Synechococcus elongatus], encoded by petH (Q31PL1); cofactors: FAD; located in thylakoid membrane
   enzyme: ferredoxin-NADP+ reductase [Escherichia coli], encoded by fpr (b3924); cofactors: FAD

Genes (76): psbA1, psbD1, psbE, psbF, psbB, psbC, psbH, psbM, psbN, psbO, psbT, psbU, psbI, psbJ, psbK, psbL, psbV, psbX, psb28, psbD, Lhcb4, PSBO, PSBQ, psbA, psbW, psbZ, PSBS, PSBQ1, PPD1, PPD3, PPD4, PPD5, PPD6, PSBO1, PSBR, PSBY, ALB3, PSBW, petA, petB, petD, petG, petL, PETN, petM, petC, petN, psaK2, psaM, psaL, psaK1, psaJ, psaF, psaE, psaD, psaC, psaA, psaB, PsaO, PsaG, PsaK, PsaF, PsaH1, PsaL, psaE2, psaD1, psaK, psaI, PsaI, PsaH, PsaE, PsaD, PsaN, ARH1, petH, fpr
